Possible Homo sapiens genes, matched automatically to the figure's text: TLR3, FADD, IL6, TIRAP, LAP, CD14, TAB2, CD40, GLA
Possible Mus musculus genes, matched automatically to the figure's text: Tlr3, Fadd, Il6, Tirap, Cd14, Tab2, Cd40, Gla

Caption: Flow chart showing the genes involved in TLR signaling pathway. In the TLRs signaling path way chart, genes highlighted in red boxes represent TLR4-related genes up-regulated in RAW cells during Chandipura viral infection. The other TLRs are highlighted in green boxes.
Paper: Chandipura Virus infection in mice: the role of toll like receptor 4 in pathogenesis. Balakrishnan Anukumar, et al. BMC Infect Dis. 2012;12:125-125. PMC3426490, F2
Pathway figure: Flow chart showing the genes involved in TLR signaling pathway
